lead acetate (part 6 of 8)
Rattus norvegicus, Comparative Toxicogenomics Database, MeSH C008261

- [[lead acetate results in increased abundance of Lead] which affects glutathione metabolic process] which results in decreased abundance of Glutathione, in Choroid Plexus, Epithelial Cells, Cell Line, Transformed (PMID 36642386)
- [[lead acetate results in increased abundance of Lead] which affects glutathione metabolic process] which results in decreased abundance of Glutathione, in Cochlea, Spiral Ganglion, Neurons, Cells, Cultured (PMID 39276841)
- lead acetate results in increased glutathione metabolic process, in Testis (PMID 34051273)
- [lead acetate results in increased glutathione metabolic process] which results in decreased abundance of Glutathione, in Testis (PMID 34051273)
- Plant Oils inhibits the reaction [lead acetate affects glutathione metabolic process], in Plasma (PMID 30251767)
- Plant Oils inhibits the reaction [[lead acetate affects glutathione metabolic process] which affects the abundance of Glutathione], in Plasma (PMID 30251767)
- Silybin inhibits the reaction [[[lead acetate results in increased abundance of Lead] which affects glutathione metabolic process] which results in decreased abundance of Glutathione], in Serum (PMID 35752206)
- sinapinic acid inhibits the reaction [[lead acetate affects glutathione metabolic process] which results in decreased abundance of Glutathione], in Testis (PMID 37471654)
- Ascorbic Acid inhibits the reaction [[lead acetate results in increased abundance of Lead] which results in decreased glutathione peroxidase activity], in Cerebellum, Synaptosomes (PMID 32407874)
- coenzyme Q10 inhibits the reaction [lead acetate results in decreased glutathione peroxidase activity], in Kidney (PMID 32116774)
- ferulic acid inhibits the reaction [lead acetate results in decreased glutathione peroxidase activity], in Hippocampus (PMID 25322819)
- ferulic acid inhibits the reaction [lead acetate results in increased glutathione peroxidase activity], in Cerebellum (PMID 25322819)
- ferulic acid inhibits the reaction [lead acetate results in increased glutathione peroxidase activity], in Corpus Striatum (PMID 25322819)
- [lead acetate co-treated with Cadmium Chloride] results in decreased glutathione peroxidase activity, in Liver (PMID 24184865)
- [lead acetate co-treated with Cadmium Chloride] results in decreased glutathione peroxidase activity, in Kidney (PMID 24184865)
- lead acetate promotes the reaction [sodium arsenite results in decreased glutathione peroxidase activity], in Brain (PMID 23906897)
- lead acetate promotes the reaction [sodium arsenite results in decreased glutathione peroxidase activity], in Testis (PMID 30510688)
- lead acetate promotes the reaction [sodium arsenite results in decreased glutathione peroxidase activity], in Epididymis (PMID 30510688)
- lead acetate results in decreased glutathione peroxidase activity, in Brain (PMID 23906897)
- lead acetate results in decreased glutathione peroxidase activity, in Hematopoietic Stem Cells, Mitochondria (PMID 25800560)
- lead acetate results in decreased glutathione peroxidase activity, in Hippocampus (PMID 19263481, 25322819)
- lead acetate results in decreased glutathione peroxidase activity, in Testis (PMID 30510688, 37471654)
- lead acetate results in decreased glutathione peroxidase activity, in Epididymis (PMID 30510688)
- lead acetate results in decreased glutathione peroxidase activity, in Kidney (PMID 32116774)
- [lead acetate results in increased abundance of Lead] which results in decreased glutathione peroxidase activity, in Cerebellum, Synaptosomes (PMID 32407874)
- lead acetate results in increased glutathione peroxidase activity, in Cerebellum (PMID 19263481, 25322819)
- lead acetate results in increased glutathione peroxidase activity, in Corpus Striatum (PMID 25322819)
- lead acetate results in increased glutathione peroxidase activity, in Frontal Lobe (PMID 19263481)
- lead acetate results in increased glutathione peroxidase activity, in Brain Stem (PMID 19263481)
- monoisoamyl-2,3-dimercaptosuccinate inhibits the reaction [lead acetate promotes the reaction [sodium arsenite results in decreased glutathione peroxidase activity]], in Brain (PMID 23906897)
- monoisoamyl-2,3-dimercaptosuccinate inhibits the reaction [lead acetate results in decreased glutathione peroxidase activity], in Brain (PMID 23906897)
- monoisoamyl-2,3-dimercaptosuccinate inhibits the reaction [sodium arsenite promotes the reaction [lead acetate results in decreased glutathione peroxidase activity]], in Brain (PMID 23906897)
- sinapinic acid inhibits the reaction [lead acetate results in decreased glutathione peroxidase activity], in Testis (PMID 37471654)
- sodium arsenite promotes the reaction [lead acetate results in decreased glutathione peroxidase activity], in Brain (PMID 23906897)
- sodium arsenite promotes the reaction [lead acetate results in decreased glutathione peroxidase activity], in Testis (PMID 30510688)
- sodium arsenite promotes the reaction [lead acetate results in decreased glutathione peroxidase activity], in Epididymis (PMID 30510688)
- [lead acetate co-treated with ferulic acid] results in increased glutathione transferase activity, in Corpus Striatum (PMID 25322819)
- lead acetate results in increased glutathione transferase activity, in Corpus Striatum (PMID 25322819)
- lead acetate results in increased glutathione transferase activity, in Cerebellum (PMID 19263481)
- lead acetate results in increased glutathione transferase activity, in Frontal Lobe (PMID 19263481)
- lead acetate results in increased glutathione transferase activity, in Brain Stem (PMID 19263481)
- lead acetate results in increased glutathione transferase activity, in Hippocampus (PMID 19263481)
- [lead acetate results in increased negative regulation of transferase activity] which results in decreased glutathione transferase activity, in Liver (PMID 28817314)
- lead acetate results in decreased gravitaxis (PMID 30510688)
- lead acetate affects hemoglobin metabolic process, in Blood (PMID 22534743)
- [Zinc co-treated with Iron co-treated with Calcium] inhibits the reaction [lead acetate affects hemoglobin metabolic process], in Blood (PMID 22534743)
- lead acetate results in decreased hemopoiesis, in Blood (PMID 25800560)
- lead acetate results in decreased hexokinase activity, in Brain (PMID 30980912)
- lead acetate affects hippocampal interneuron differentiation, in Dentate Gyrus, Interneurons (PMID 33862172)
- lead acetate promotes the reaction [sodium arsenite results in increased hydrogen peroxide biosynthetic process], in Testis (PMID 30510688)
- lead acetate promotes the reaction [sodium arsenite results in increased hydrogen peroxide biosynthetic process], in Epididymis (PMID 30510688)
- lead acetate results in increased hydrogen peroxide biosynthetic process, in Testis (PMID 30510688)
- lead acetate results in increased hydrogen peroxide biosynthetic process, in Epididymis (PMID 30510688)
- sodium arsenite promotes the reaction [lead acetate results in increased hydrogen peroxide biosynthetic process], in Testis (PMID 30510688)
- sodium arsenite promotes the reaction [lead acetate results in increased hydrogen peroxide biosynthetic process], in Epididymis (PMID 30510688)
- lead acetate results in decreased hydrogen sulfide biosynthetic process, in Kidney (PMID 30980911)
- [lead acetate results in decreased hydrogen sulfide biosynthetic process] which results in decreased abundance of Hydrogen Sulfide, in Kidney (PMID 30980911)
- sodium bisulfide inhibits the reaction [[lead acetate results in decreased hydrogen sulfide biosynthetic process] which results in decreased abundance of Hydrogen Sulfide], in Kidney (PMID 30980911)
- sodium boranocarbonate inhibits the reaction [[lead acetate results in decreased hydrogen sulfide biosynthetic process] which results in decreased abundance of Hydrogen Sulfide], in Kidney (PMID 30980911)
- Ascorbic Acid inhibits the reaction [lead acetate results in increased inflammatory response], in Kidney (PMID 22728154)
- lead acetate results in increased inflammatory response, in Kidney (PMID 22728154, 30980911)
- Quercetin inhibits the reaction [lead acetate results in increased inflammatory response], in Kidney (PMID 22728154)
- lead acetate affects inhibitory postsynaptic potential, in Hippocampus, Neurons, Cells, Cultured (PMID 30121340)
- Roscovitine inhibits the reaction [lead acetate affects inhibitory postsynaptic potential], in Hippocampus, Neurons, Cells, Cultured (PMID 30121340)
- lead acetate results in increased lead ion transport, in Testis (PMID 34051273)
- [lead acetate results in increased lead ion transport] which results in increased abundance of Lead, in Testis (PMID 34051273)
- lead acetate affects learning, in Brain (PMID 36539177)
- [lead acetate results in increased abundance of Lead] which affects learning (PMID 39947421)
- [lead acetate results in increased abundance of Lead] which results in decreased learning (PMID 33978298)
- Resveratrol inhibits the reaction [[lead acetate results in increased abundance of Lead] which results in decreased learning] (PMID 33978298)
- asarone inhibits the reaction [[lead acetate results in increased abundance of Lead] which results in decreased learning or memory], in Hippocampus (PMID 27936013)
- Diethylhexyl Phthalate inhibits the reaction [lead acetate results in decreased learning or memory], in Brain (PMID 30523571)
- lead acetate inhibits the reaction [Diethylhexyl Phthalate results in decreased learning or memory], in Brain (PMID 30523571)
- lead acetate results in decreased learning or memory, in Brain (PMID 30523571)
- [lead acetate results in increased abundance of Lead] which results in decreased learning or memory, in Hippocampus (PMID 27936013, 29476096)
- coenzyme Q10 inhibits the reaction [lead acetate results in increased leukocyte migration involved in inflammatory response], in Kidney (PMID 32116774)
- lead acetate results in increased leukocyte migration involved in inflammatory response, in Kidney (PMID 32116774)
- Ascorbic Acid inhibits the reaction [[[lead acetate results in increased abundance of Lead] which affects lipid catabolic process] which results in increased abundance of Thiobarbituric Acid Reactive Substances], in Cerebellum, Synaptosomes (PMID 32407874)
- Ascorbic Acid inhibits the reaction [lead acetate results in increased lipid catabolic process], in Kidney (PMID 22728154)
- Ascorbic Acid inhibits the reaction [lead acetate results in increased lipid catabolic process], in Kidney Cortex, Mesangial Cells, Cells, Cultured (PMID 22728154)
- Biological Factors inhibits the reaction [lead acetate results in increased lipid catabolic process], in Cerebellum (PMID 30703413)
- Biological Factors inhibits the reaction [lead acetate results in increased lipid catabolic process], in Cerebrum (PMID 30703413)
- ferulic acid inhibits the reaction [lead acetate results in increased lipid catabolic process], in Cerebellum (PMID 25322819)
- ferulic acid inhibits the reaction [lead acetate results in increased lipid catabolic process], in Hippocampus (PMID 25322819)
- lead acetate affects lipid catabolic process, in Liver (PMID 24293362)
- lead acetate affects lipid catabolic process, in Cerebral Cortex (PMID 25322819)
- lead acetate promotes the reaction [sodium arsenite results in increased lipid catabolic process], in Testis (PMID 30510688)
- lead acetate promotes the reaction [sodium arsenite results in increased lipid catabolic process], in Epididymis (PMID 30510688)
- [lead acetate results in increased abundance of Lead] which affects lipid catabolic process, in Cerebellum, Synaptosomes (PMID 32407874)
- [lead acetate results in increased abundance of Lead] which affects lipid catabolic process, in Brain (PMID 35307918, 35398025)
- [lead acetate results in increased abundance of Lead] which affects lipid catabolic process, in Serum (PMID 35752206)
- [[lead acetate results in increased abundance of Lead] which affects lipid catabolic process] which results in increased abundance of Malondialdehyde, in Brain (PMID 35307918, 35398025)
- [[lead acetate results in increased abundance of Lead] which affects lipid catabolic process] which results in increased abundance of Malondialdehyde, in Serum (PMID 35752206)
- [[lead acetate results in increased abundance of Lead] which affects lipid catabolic process] which results in increased abundance of Thiobarbituric Acid Reactive Substances, in Cerebellum, Synaptosomes (PMID 32407874)
- lead acetate results in increased lipid catabolic process, in Hematopoietic Stem Cells, Mitochondria (PMID 25800560)
- lead acetate results in increased lipid catabolic process, in Kidney (PMID 22728154, 30980911)
- lead acetate results in increased lipid catabolic process, in Kidney Cortex, Mesangial Cells, Cells, Cultured (PMID 22728154)
- lead acetate results in increased lipid catabolic process, in Cerebellum (PMID 25322819, 30703413)
- lead acetate results in increased lipid catabolic process, in Hippocampus (PMID 25322819)
- lead acetate results in increased lipid catabolic process, in Cerebrum (PMID 30703413)
- lead acetate results in increased lipid catabolic process, in Testis (PMID 30510688)
- lead acetate results in increased lipid catabolic process, in Epididymis (PMID 30510688)
- [lead acetate results in increased lipid catabolic process] which results in increased abundance of Malondialdehyde, in Kidney (PMID 30980911)
- Plant Preparations inhibits the reaction [lead acetate results in increased lipid catabolic process], in Cerebrum (PMID 30703413)
- Plant Preparations inhibits the reaction [lead acetate results in increased lipid catabolic process], in Cerebellum (PMID 30703413)
- Quercetin inhibits the reaction [lead acetate results in increased lipid catabolic process], in Kidney (PMID 22728154)
- Quercetin inhibits the reaction [lead acetate results in increased lipid catabolic process], in Kidney Cortex, Mesangial Cells, Cells, Cultured (PMID 22728154)
- Silybin inhibits the reaction [[[lead acetate results in increased abundance of Lead] which affects lipid catabolic process] which results in increased abundance of Malondialdehyde], in Serum (PMID 35752206)
- sodium arsenite promotes the reaction [lead acetate results in increased lipid catabolic process], in Testis (PMID 30510688)
- sodium arsenite promotes the reaction [lead acetate results in increased lipid catabolic process], in Epididymis (PMID 30510688)
- sodium bisulfide inhibits the reaction [[lead acetate results in increased lipid catabolic process] which results in increased abundance of Malondialdehyde], in Kidney (PMID 30980911)
- sodium boranocarbonate inhibits the reaction [[lead acetate results in increased lipid catabolic process] which results in increased abundance of Malondialdehyde], in Kidney (PMID 30980911)
- 3-methyladenine inhibits the reaction [lead acetate results in increased lipid oxidation], in Hippocampus, Astrocytes, Cells, Cultured (PMID 32879255)
- 3-methyladenine inhibits the reaction [[lead acetate results in increased lipid oxidation] which results in increased abundance of Malondialdehyde], in Hippocampus, Astrocytes, Cells, Cultured (PMID 32879255)
- Cholecalciferol inhibits the reaction [lead acetate results in increased lipid oxidation], in Testis (PMID 34051273)
- Cholecalciferol inhibits the reaction [[lead acetate results in increased lipid oxidation] which results in increased abundance of Malondialdehyde], in Testis (PMID 34051273)
- Deferoxamine inhibits the reaction [[lead acetate results in increased abundance of Lead] which results in increased lipid oxidation], in Cochlea, Spiral Ganglion, Neurons, Cells, Cultured (PMID 39276841)
- epigallocatechin gallate inhibits the reaction [lead acetate results in increased lipid oxidation], in Testis (PMID 31054310)
- epigallocatechin gallate inhibits the reaction [[lead acetate results in increased lipid oxidation] which results in increased abundance of Malondialdehyde], in Testis (PMID 31054310)
- ferrostatin-1 inhibits the reaction [[lead acetate results in increased abundance of Lead] which results in increased lipid oxidation], in Cochlea, Spiral Ganglion, Neurons, Cells, Cultured (PMID 39276841)
- lead acetate promotes the reaction [Zinc Oxide results in increased lipid oxidation], in Thyroid Gland (PMID 34553816)
- lead acetate promotes the reaction [[Zinc Oxide results in increased lipid oxidation] which results in increased abundance of Malondialdehyde], in Thyroid Gland (PMID 34553816)
- [lead acetate results in increased abundance of Lead] which results in increased lipid oxidation, in Choroid Plexus, Epithelial Cells, Cell Line, Transformed (PMID 36642386)
- [lead acetate results in increased abundance of Lead] which results in increased lipid oxidation, in Cochlea, Spiral Ganglion, Neurons, Cells, Cultured (PMID 39276841)
- [[lead acetate results in increased abundance of Lead] which results in increased lipid oxidation] which results in increased abundance of Malondialdehyde, in Choroid Plexus, Epithelial Cells, Cell Line, Transformed (PMID 36642386)
- lead acetate results in increased lipid oxidation, in Brain (PMID 25088297, 27492863)
- lead acetate results in increased lipid oxidation, in Blood (PMID 24222729, 24970117)
- lead acetate results in increased lipid oxidation, in Tissues (PMID 24970117)
- lead acetate results in increased lipid oxidation, in Hippocampus (PMID 22197700, 23086308)
- lead acetate results in increased lipid oxidation, in Heart (PMID 22534743)
- lead acetate results in increased lipid oxidation, in Liver (PMID 28817314, 30251767)
- lead acetate results in increased lipid oxidation, in Neocortex (PMID 22197700)
- lead acetate results in increased lipid oxidation, in Cerebellar Cortex (PMID 22197700)
- lead acetate results in increased lipid oxidation, in Mammary Glands, Animal (PMID 27492863)
- lead acetate results in increased lipid oxidation, in Milk (PMID 27492863)
- lead acetate results in increased lipid oxidation, in Testis (PMID 31054310, 34051273, 37471654)
- lead acetate results in increased lipid oxidation, in Hippocampus, Astrocytes, Cells, Cultured (PMID 32879255)
- lead acetate results in increased lipid oxidation, in Thyroid Gland (PMID 34553816)
- [lead acetate results in increased lipid oxidation] which results in increased abundance of Lipid Peroxides, in Mammary Glands, Animal (PMID 27492863)
- [lead acetate results in increased lipid oxidation] which results in increased abundance of Lipid Peroxides, in Milk (PMID 27492863)
- [lead acetate results in increased lipid oxidation] which results in increased abundance of Lipid Peroxides, in Brain (PMID 27492863)
- [lead acetate results in increased lipid oxidation] which results in increased abundance of Malondialdehyde, in Neocortex (PMID 22197700)
- [lead acetate results in increased lipid oxidation] which results in increased abundance of Malondialdehyde, in Cerebellar Cortex (PMID 22197700)
- [lead acetate results in increased lipid oxidation] which results in increased abundance of Malondialdehyde, in Hippocampus (PMID 22197700)
- [lead acetate results in increased lipid oxidation] which results in increased abundance of Malondialdehyde, in Blood (PMID 24222729)
- [lead acetate results in increased lipid oxidation] which results in increased abundance of Malondialdehyde, in Liver (PMID 28817314)
- [lead acetate results in increased lipid oxidation] which results in increased abundance of Malondialdehyde, in Testis (PMID 31054310, 34051273, 37471654)
- [lead acetate results in increased lipid oxidation] which results in increased abundance of Malondialdehyde, in Hippocampus, Astrocytes, Cells, Cultured (PMID 32879255)
- [lead acetate results in increased lipid oxidation] which results in increased abundance of Malondialdehyde, in Thyroid Gland (PMID 34553816)
- [lead acetate results in increased lipid oxidation] which results in increased abundance of Thiobarbituric Acid Reactive Substances, in Brain (PMID 25088297)
- [lead acetate results in increased lipid oxidation] which results in increased abundance of Thiobarbituric Acid Reactive Substances, in Liver (PMID 30251767)
- Plant Oils inhibits the reaction [lead acetate results in increased lipid oxidation], in Liver (PMID 30251767)
- Plant Oils inhibits the reaction [[lead acetate results in increased lipid oxidation] which results in increased abundance of Thiobarbituric Acid Reactive Substances], in Liver (PMID 30251767)
- Proanthocyanidins inhibits the reaction [lead acetate results in increased lipid oxidation], in Brain (PMID 25088297)
- Proanthocyanidins inhibits the reaction [[lead acetate results in increased lipid oxidation] which results in increased abundance of Thiobarbituric Acid Reactive Substances], in Brain (PMID 25088297)
- sinapinic acid inhibits the reaction [[lead acetate results in increased lipid oxidation] which results in increased abundance of Malondialdehyde], in Testis (PMID 37471654)
- [Zinc co-treated with Iron co-treated with Calcium] inhibits the reaction [lead acetate results in increased lipid oxidation], in Heart (PMID 22534743)
- Zinc Oxide promotes the reaction [lead acetate results in increased lipid oxidation], in Thyroid Gland (PMID 34553816)
- Zinc Oxide promotes the reaction [[lead acetate results in increased lipid oxidation] which results in increased abundance of Malondialdehyde], in Thyroid Gland (PMID 34553816)
- ferulic acid inhibits the reaction [lead acetate results in increased locomotion involved in locomotory behavior] (PMID 25322819)
- [lead acetate results in increased abundance of Lead] which results in decreased locomotion involved in locomotory behavior (PMID 35398025)
- lead acetate results in increased locomotion involved in locomotory behavior (PMID 25322819)
- lead acetate results in decreased maintenance of blood-brain barrier, in Neuroglia, Cell Line, Tumor (PMID 24200059)
- lead acetate results in decreased maintenance of synapse structure, in Neocortex (PMID 27984133)
- lead acetate results in decreased maintenance of synapse structure, in Cerebellum (PMID 27984133)
- lead acetate results in decreased maintenance of synapse structure, in CA1 Region, Hippocampal (PMID 27984133)
- lead acetate affects male gonad development, in Testis, Seminiferous Tubules (PMID 30510688)
- lead acetate promotes the reaction [sodium arsenite affects male gonad development], in Testis, Seminiferous Tubules (PMID 30510688)
- sodium arsenite promotes the reaction [lead acetate affects male gonad development], in Testis, Seminiferous Tubules (PMID 30510688)
- Curcumin inhibits the reaction [lead acetate results in increased membrane lipid catabolic process], in Brain, Hippocampus (PMID 25496357)
- lead acetate results in increased membrane lipid catabolic process, in Brain, Hippocampus (PMID 25496357)
- tannic acid inhibits the reaction [lead acetate results in increased membrane lipid catabolic process], in Brain, Hippocampus (PMID 25496357)
- lead acetate affects memory, in Brain (PMID 36539177)
- [lead acetate results in increased abundance of Lead] which affects memory (PMID 39947421)
- [lead acetate results in increased abundance of Lead] which results in decreased memory (PMID 33978298, 35367965)
- [lead acetate results in increased abundance of Lead] which results in decreased memory, in Hippocampus (PMID 36652739)
- Resveratrol inhibits the reaction [[lead acetate results in increased abundance of Lead] which results in decreased memory] (PMID 33978298)
- 5,7,3',4'-tetramethylluteolin inhibits the reaction [[lead acetate affects metal ion homeostasis] which results in increased abundance of Lead], in Cerebral Cortex (PMID 32208856)
- lead acetate affects metal ion homeostasis, in Cerebral Cortex (PMID 32208856)
- [lead acetate affects metal ion homeostasis] which results in increased abundance of Lead, in Cerebral Cortex (PMID 32208856)
- lead acetate results in decreased metal ion homeostasis, in Cerebral Cortex (PMID 29452138)
- lead acetate results in decreased metal ion homeostasis, in Blood (PMID 29452138)
- [lead acetate results in decreased metal ion homeostasis] which results in decreased abundance of Copper, in Cerebral Cortex (PMID 29452138)
- [lead acetate results in decreased metal ion homeostasis] which results in decreased abundance of Copper, in Blood (PMID 29452138)
- [lead acetate results in decreased metal ion homeostasis] which results in decreased abundance of Manganese, in Cerebral Cortex (PMID 29452138)
- [lead acetate results in decreased metal ion homeostasis] which results in decreased abundance of Manganese, in Blood (PMID 29452138)
- [lead acetate results in decreased metal ion homeostasis] which results in decreased abundance of Zinc, in Cerebral Cortex (PMID 29452138)
- [lead acetate results in decreased metal ion homeostasis] which results in decreased abundance of Zinc, in Blood (PMID 29452138)
- [lead acetate results in decreased metal ion homeostasis] which results in increased abundance of Lead, in Cerebral Cortex (PMID 29452138)
- [lead acetate results in decreased metal ion homeostasis] which results in increased abundance of Lead, in Blood (PMID 29452138)
- lead acetate affects mini excitatory postsynaptic potential, in Hippocampus, Neurons, Cells, Cultured (PMID 30121340)
- Roscovitine inhibits the reaction [lead acetate affects mini excitatory postsynaptic potential], in Hippocampus, Neurons, Cells, Cultured (PMID 30121340)
- lead acetate results in decreased mitochondrial electron transport, succinate to ubiquinone, in Heart (PMID 22534743)
- [Zinc co-treated with Iron co-treated with Calcium] inhibits the reaction [lead acetate results in decreased mitochondrial electron transport, succinate to ubiquinone], in Heart (PMID 22534743)
- Deferoxamine inhibits the reaction [[lead acetate results in increased abundance of Lead] which results in decreased mitochondrion organization], in Cochlea, Spiral Ganglion, Neurons, Cells, Cultured, Mitochondria (PMID 39276841)
- ferrostatin-1 inhibits the reaction [[lead acetate results in increased abundance of Lead] which results in decreased mitochondrion organization], in Cochlea, Spiral Ganglion, Neurons, Cells, Cultured, Mitochondria (PMID 39276841)
- [lead acetate results in increased abundance of Lead] which results in decreased mitochondrion organization, in Hippocampus, Neurons (PMID 30905827)
- [lead acetate results in increased abundance of Lead] which results in decreased mitochondrion organization, in Choroid Plexus, Epithelial Cells, Cell Line, Transformed, Mitochondria (PMID 36642386)
- [lead acetate results in increased abundance of Lead] which results in decreased mitochondrion organization, in Cochlea, Spiral Ganglion, Neurons, Cells, Cultured, Mitochondria (PMID 39276841)
- gossypin inhibits the reaction [lead acetate results in decreased monoamine oxidase activity], in Brain (PMID 19647414)
- lead acetate results in decreased monoamine oxidase activity, in Brain (PMID 19647414)
- Ascorbic Acid inhibits the reaction [[lead acetate results in increased abundance of Lead] which results in decreased NADH dehydrogenase activity], in Cerebellum, Synaptosomes (PMID 32407874)
- [lead acetate results in increased abundance of Lead] which results in decreased NADH dehydrogenase activity, in Cerebellum, Synaptosomes (PMID 32407874)
- gossypin inhibits the reaction [lead acetate results in increased negative regulation of catalase activity], in Brain (PMID 19647414)
- lead acetate results in increased negative regulation of catalase activity, in Brain (PMID 19647414)
